Initiation of oligodendrocyte migration in spinal cord enabled by met Drer
Organism: Danio rerio
Type: Gene Ontology causal activity model

Activities:
1. activity of met [mutant phenotype: PMID 34568921]
   is causally upstream of or within glial cell migration [mutant phenotype: PMID 34568921]

Gene products: met